Reaction: 3 malonyl-CoA + 3-hydroxybenzoyl-CoA + 2 H(+) = 3 CO2 + 2,3',4,6-tetrahydroxybenzophenone + 4 CoA
Mass and charge balanced.
Compounds:
- malonyl-CoA (MNXM1106093; chebi:57384), C24H33N7O19P3S, charge -5, SMILES CC(C)(COP(=O)([O-])OP(=O)([O-])OC[C@H]1O[C@@H](N2C=NC3=C2N=CN=C3N)[C@H](O)[C@@H]1OP(=O)([O-])[O-])[C@@H](O)C(=O)NCCC(=O)NCCSC(=O)CC(=O)[O-]
- 3-hydroxybenzoyl-CoA (MNXM1307; chebi:57342), C28H36N7O18P3S, charge -4, SMILES CC(C)(COP(=O)([O-])OP(=O)([O-])OC[C@H]1O[C@@H](N2C=NC3=C2N=CN=C3N)[C@H](O)[C@@H]1OP(=O)([O-])[O-])[C@@H](O)C(=O)NCCC(=O)NCCSC(=O)C1=CC(O)=CC=C1
- H(+) (MNXM1; mnx:PROTON), H, charge 1, SMILES [H+]
- CO2 (MNXM13; chebi:16526), CO2, charge 0, SMILES O=C=O
- 2,3',4,6-tetrahydroxybenzophenone (MNXM3153; chebi:77647), C13H9O5, charge -1, SMILES O=C(C1=CC(O)=CC=C1)C1=C(O)C=C(O)C=C1[O-]
- CoA (MNXM727276; chebi:57287), C21H32N7O16P3S, charge -4, SMILES CC(C)(COP(=O)([O-])OP(=O)([O-])OC[C@H]1O[C@@H](N2C=NC3=C2N=CN=C3N)[C@H](O)[C@@H]1OP(=O)([O-])[O-])[C@@H](O)C(=O)NCCC(=O)NCCS

The same reaction in each source database:
- KEGG: 3 Malonyl-CoA + 3-Hydroxybenzoyl-CoA <=> 4 CoA + 2,3',4,6-Tetrahydroxybenzophenone + 3 CO2
- MetaCyc: 3 H+ + 3-hydroxybenzoyl-CoA + 3 malonyl-CoA => 3 CO2 + 2,3',4,6-tetrahydroxybenzophenone + 4 coenzyme A
- Rhea: 3-hydroxybenzoyl-CoA + 3 malonyl-CoA + 2 H(+) = 2,3',4,6-tetrahydroxybenzophenone + 3 CO2 + 4 CoA
- ModelSEED: 2 H+ + 3 Malonyl-CoA + 3-Hydroxybenzoyl-CoA = 4 CoA + 3 CO2 + 2,3',4,6-Tetrahydroxybenzophenone

Names: malonyl-CoA:3-hydroxybenzoyl-CoA malonyltransferase; Malonyl-CoA:3-hydroxybenzoyl-CoA malonyltransferase; R04709; benzophenone synthase; 2,3',4,6-tetrahydroxybenzophenone synthase
EC numbers: 2.3.1.151 (2,3',4,6-tetrahydroxybenzophenone synthase)
Source identifiers: KEGG R04709, MetaCyc 2.3.1.151-RXN, Rhea 19305, ModelSEED rxn03223
MetaNetX MNXR109067
